Organism: not recorded
Copies in the complex: 2

Reactions catalysed
Guanine + Water => Xanthine + Ammonia
Cytidine + Water => Uridine + Ammonia

Enzyme or complex: Guanine deaminase (GDA, UniProt F1MLX9)